BRD4: innate immunity interactions
Curated in InnateDB. Organism: Homo sapiens.

- BRD4 interacts with ARHGDIA (physical association; ARHGDIA dna). chromatin immunoprecipitation assay, epithelial cell, prostate cancer cell line, PMID 27223260
- BRD4 interacts with CDK9 (physical association). affinity chromatography technology, PMID 18039861; affinity chromatography technology, PMID 16109376; affinity chromatography technology, PMID 17643375; affinity chromatography technology, PMID 16980611; affinity chromatography technology, PMID 19766566; affinity chromatography technology, PMID 17690245; affinity chromatography technology, PMID 16109377; coimmunoprecipitation, epithelial cell of lung, lung adenocarcinoma cell line, PMID 23596302; affinity chromatography technology, PMID 24367103
- BRD4 interacts with ERG (physical association). anti bait coimmunoprecipitation, epithelial cell, prostate cancer cell line, PMID 27223260
- BRD4 interacts with IL6 (physical association; IL6 dna). chromatin immunoprecipitation assay, epithelial cell, bronchial epithelial cell line, PMID 24761865
- BRD4 interacts with IL8 (physical association; IL8 dna). chromatin immunoprecipitation assay, epithelial cell, bronchial epithelial cell line, PMID 24761865
- BRD4 interacts with MYC (physical association; MYC dna). chromatin immunoprecipitation assay, Merkel cell, carcinoma cell line, PMID 25941994
- BRD4 interacts with RELA (physical association). anti bait coimmunoprecipitation, epithelial cell, bronchial epithelial cell line, PMID 24761865
- BRD4 interacts with TBRG4 (physical association; TBRG4 dna). chromatin immunoprecipitation assay, epithelial cell, prostate cancer cell line, PMID 27223260
- BRD4 interacts with WDR45L (physical association; WDR45L dna). chromatin immunoprecipitation assay, epithelial cell, prostate cancer cell line, PMID 27223260
- BRD4 interacts with YEATS4 (physical association; YEATS4 dna). chromatin immunoprecipitation assay, epithelial cell, prostate cancer cell line, PMID 27223260
- BRD4 interacts with YWHAE (physical association; YWHAE dna). chromatin immunoprecipitation assay, epithelial cell, prostate cancer cell line, PMID 27223260
- BRD4 interacts with ZBTB7B (physical association; ZBTB7B dna). chromatin immunoprecipitation assay, epithelial cell, prostate cancer cell line, PMID 27223260